Organism: Dichelobacter nodosus (strain VCS1703A)

Sub-pathway: D-glyceraldehyde 3-phosphate from glycerone phosphate
Step 1 of 1: Triosephosphate isomerase, gene tpiA (DNO_0814), UniProt A5EUT5, EC 5.3.1.1
  D-glyceraldehyde 3-phosphate = dihydroxyacetone phosphate [RHEA:18585]
  Location: Cytoplasm
  Evidence for the pathway: by sequence model

Sub-pathway: pyruvate from D-glyceraldehyde 3-phosphate
Step 3 of 5: 2,3-bisphosphoglycerate-dependent phosphoglycerate mutase, gene gpmA (DNO_0706), UniProt A5EV29, EC 5.4.2.11
  (2R)-2-phosphoglycerate = (2R)-3-phosphoglycerate [RHEA:15901]
  Function: Catalyzes the interconversion of 2-phosphoglycerate and 3-phosphoglycerate.
  Evidence for the pathway: by sequence model
Step 4 of 5: Enolase, gene eno (DNO_0362), UniProt A5EW24, EC 4.2.1.11
  (2R)-2-phosphoglycerate = phosphoenolpyruvate + H2O [RHEA:10164]
  Cofactors: Mg(2+)
  Location: Cytoplasm. Secreted. Cell surface
  Evidence for the pathway: by sequence model

Pathway: glycolysis (carbohydrate degradation) in Dichelobacter nodosus (strain VCS1703A).
